Caption: Illustration of the synthetic pathway of CZ–TEB for Ag NPs immobilization and its application in reduction of 4-NP.
Paper: Silver nanomaterials: synthesis and (electro/photo) catalytic applications. Rakesh Kumar Sharma, et al. Chem Soc Rev. ;50(20):11293-11380. PMC8942099, F15
Pathway figure: Silver nanomaterials: synthesis and (electro/photo) catalytic applications
